Tomivosertib (USAN/INN)
KEGG drug D11452

Properties
* Formula: C17H20N6O2
* Exact mass: 340.1648
* Mol weight: 340.38

Efficacy
* Antineoplastic, MAP kinase interacting serine/threonine kinase inhibitor

Targets
* MKNK

Pathways of the targets
* MAPK signaling pathway (hsa04010)
* HIF-1 signaling pathway (hsa04066)

Classification
* Target-based classification of drugs > Protein kinases > Serine/threonine kinases > CAMK group > MKNK

Comment
* Chemical structure group: DG03019

Cross-references
* CAS: 1849590-01-7
* PubChem: 384585429
* PDB-CCD: N45[PDBj]
